MNXR146922: carboxylic acid:CoA ligase (GDP-forming)

Reaction: GDP + Acyl-CoA + phosphate = GTP + CoA + Carboxylate
Not balanced or not checked.
Compounds:
- GDP (MNXM1103285; chebi:58189), C10H12N5O11P2, charge -3, SMILES NC1=NC2=C(N=CN2[C@@H]2O[C@H](COP(=O)([O-])OP(=O)([O-])[O-])[C@@H](O)[C@H]2O)C(=O)N1
- Acyl-CoA (MNXM729259; keggC:C00040), C22H35N7O17P3S*, charge 0, SMILES [*]C(=O)SCCNC(=O)CCNC(=O)[C@H](O)C(C)(C)COP(=O)(O)OP(=O)(O)OC[C@H]1O[C@@H](N2C=NC3=C2N=CN=C3N)[C@H](O)[C@@H]1OP(=O)(O)O
- phosphate (MNXM9; chebi:43474), HO4P, charge -2, SMILES [H]OP(=O)([O-])[O-]
- GTP (MNXM1103553; chebi:37565), C10H12N5O14P3, charge -4, SMILES NC1=NC2=C(N=CN2[C@@H]2O[C@H](COP(=O)([O-])OP(=O)([O-])OP(=O)([O-])[O-])[C@@H](O)[C@H]2O)C(=O)N1
- CoA (MNXM727276; chebi:57287), C21H32N7O16P3S, charge -4, SMILES CC(C)(COP(=O)([O-])OP(=O)([O-])OC[C@H]1O[C@@H](N2C=NC3=C2N=CN=C3N)[C@H](O)[C@@H]1OP(=O)([O-])[O-])[C@@H](O)C(=O)NCCC(=O)NCCS
- Carboxylate (MNXM739615; keggC:C00060), CO2*, charge -1, SMILES [*]C(=O)[O-]
EC numbers: 6.2.1.10 (acid--CoA ligase (GDP-forming))

The same reaction in each source database:
- KEGG R00394 (carboxylic acid:CoA ligase (GDP-forming)): GTP + Carboxylate + CoA <=> GDP + Orthophosphate + Acyl-CoA
